Breast cancer-bone interactions in skeletal metastasis using the receptor activator of NFKB ligand (RANKL)/RANK pathway
Fatal attraction: why breast cancer cells home to bone. Lorenz C Hofbauer, et al. Breast Cancer Res. 2008;10(1):101-101. PMC2374958, F1

Breast cancer-bone interactions in skeletal metastasis using the receptor activator of NF-κB ligand (RANKL)/RANK pathway. Expression of RANK enables breast cancer cells to migrate to bone where the cognate ligand RANKL is abundantly expressed by osteoblasts. Some tumour cells express RANKL, whereas others further enhance RANKL expression by cell-to-cell contact of tumour cells with osteoblastic lineage cells. This enables breast cancer cells to enter a vicious circle where they stimulate bone-destroying osteoclasts that express RANK (first loop). Bone degradation by osteoclasts creates further space for expansive tumour growth within the bone microenvironment and releases a variety of growth factors and cytokines that have been deposited by osteoblasts, including parathyroid hormone-related peptide (PTHrP), IL-6, and transforming-growth factor (TGF)-β, and that serve as tumour survival factors (second loop). OAF, osteoclast activating factor.

Text mining of the figure suggests these Homo sapiens genes: TGFB3, PTHLH, TGFB2, TGFB1, IL6, TNFRSF11A, OAF, TNFSF11
